Candidate Homo sapiens genes, from OCR of the figure and alias matching: PRKCH, KEAP1, PRKCD, PRKCG, PRKD3, PRKCA, PRKCB, PIK3CD, PRKCE, PIK3CG, PIK3CB, PIK3R6, EIF2AK3, PRKCI, PRKCQ, PRKCZ, PIK3R3, PIK3R5, PIK3R4, PIK3CA

Caption: Abbreviations: AKT, also known as protein kinase B, PKB; FOXO, Forkhead Box O; MMP, Matrix metalloproteinase; mTORC, mammalian Target of Rapamycin Complex; NOX, NADPH Oxidase; PDK1: Phosphoinositide-Dependent Kinase-1; PIP2, Phosphatidylinositol 4,5-bisphosphate; PIP3, Phosphatidylinositol-3,4,5-trisphosphate; PTEN, Phosphatase and tensin homolog; ROS, Reactive Oxygen Species; VEGF, Vascular Endothelial Growth Factor.
Paper: Reduction–oxidation pathways involved in cancer development: a systematic review of literature reviews. Xīn Gào, et al. Oncotarget. 2017 Aug 1;8(31):51888-51906. PMC5584299, F5
Pathway figure: Reduction–oxidation pathways involved in cancer development: a systematic review of literature reviews
